N-acetylneuraminate degradation in Salmonella paratyphi C (strain RKS4594)

Class: Amino-sugar metabolism

Sub-pathway: D-fructose 6-phosphate from N-acetylneuraminate
Step 1 of 5: N-acetylneuraminate lyase, gene nanA (SPC_3409), UniProt C0PZN4, EC 4.1.3.3
  aceneuramate = aldehydo-N-acetyl-D-mannosamine + pyruvate [RHEA:23296]
  Location: Cytoplasm
  Evidence for the pathway: by sequence model
Step 5 of 5: Glucosamine-6-phosphate deaminase, gene nagB (SPC_0693), UniProt C0PWA5, EC 3.5.99.6
  alpha-D-glucosamine 6-phosphate + H2O = beta-D-fructose 6-phosphate + NH4(+) [RHEA:12172]
  Regulation: Allosterically activated by N-acetylglucosamine 6-phosphate (GlcNAc6P).
  Function: Catalyzes the reversible isomerization-deamination of glucosamine 6-phosphate (GlcN6P) to form fructose 6-phosphate (Fru6P) and ammonium ion.
  Evidence for the pathway: by sequence model
